QKI: innate immunity interactions
Curated in InnateDB. Organism: Homo sapiens.

APP interacts with QKI (physical association). protein array, PMID 21832049
ZACN interacts with QKI (physical association). anti bait coimmunoprecipitation, epithelial cell, embryonic kidney cell line, PMID 26186194